Relations of Homo sapiens TOX in Comparative Toxicogenomics Database, through Pathway Commons
Gene-to-gene relations here were derived automatically, often by joining two papers through a shared chemical. They need not mean that one gene acts on the other.

TOX has its expression controlled by NOG [PMID 27188386]; TGFB1 [PMID 30165855].
TOX is affected by (-)-epigallocatechin 3-gallate [PMID 22079256]; 17beta-estradiol [PMID 22574217, 30165855]; 4,4'-sulfonyldiphenol [PMID 31601247]; N(alpha)-methyl-L-tryptophan [PMID 31054353]; aflatoxin B1 [PMID 27153756, 30157460]; all-trans-retinoic acid [PMID 23724009]; aristolochic acid A [PMID 33212167]; arsenite(3-) [PMID 23974009]; atrazine [PMID 22378314, 25929836]; benzo[a]pyrene [PMID 22316170, 27901495]; bisphenol A [PMID 22576693, 28505145, 29275510, 31601247, 33221593]; chromium(6+) [PMID 30690063]; cobalt dichloride [PMID 19320972]; dorsomorphin [PMID 27188386]; entinostat [PMID 26272509, 27188386]; fulvestrant [PMID 31601247]; melphalan [PMID 22363485]; mercury dibromide [PMID 26272509, 27188386]; methylisothiazolinone [PMID 31629900]; nickel sulfate [PMID 16780908, 22714537]; panobinostat [PMID 26272509, 27188386]; paracetamol [PMID 26690555]; potassium chromate [PMID 22079256, 22714537]; sulforaphane [PMID 31838189]; sunitinib [PMID 31533062].
TOX is affected by trichostatin A [PMID 24935251, 26272509, 27188386]; valproic acid [PMID 23179753, 24383497, 24935251, 26272509, 27188386, 28001369]; vorinostat [PMID 26272509, 27188386].